Pathway figure: Mechanical stimuli on tumor cells
Paper: Mechanical regulation of microenvironment remodeling in brain tumors: from mechanism to therapy. Heng Fan, et al. J Neuroinflammation. 2026;23(NA). PMC13326260, F4
Automatic matches of the figure's words to Homo sapiens gene names (unchecked): SRC, BAX, BCL2, LDHA, RHOA, TRPV4, PIEZO1, CD44, SOX2, RAD51, ABCB1

Caption: Effects of mechanical stimuli on tumor cells. Mechanical stimuli in tumor microenvironment regulate tumor cellular behaviors including proliferation, apoptosis, cell stemness, therapeutic resistance, cell migration and invasion and metabolic reprogramming. a ECM stiffness activates the integrin-FAK/Src axis, triggering downstream PI3K-Akt and MAPK-ERK pathways to promote cell proliferation [75]. b FAK/Src complex upregulates BCL2 and downregulates BAX, thereby supporting cell survival and suppressing apoptosis [76]. c Compressive forces generated by tumor growth mechanically compress blood vessels, reducing oxygen delivery and increasing HIF-1α, which promotes glycolysis [77]. Concurrently, increased ECM stiffness activates the MAPK-YAP pathway, upregulating glycolytic genes including GLUT1 and LDHA, thereby enhancing glycolysis and lactate production [78]. The combined effects shown in this figure represent a hypothesized integration of separately validated mechanisms. d ECM stiffness and HA activates YAP to enhance expression of stemness markers such as CD44 and SOX2, promoting tumor cell self-renewal and repressing differentiation [79]. SOX2 increase in GBM also promotes radioresistance and chemoresistance (not shown in the figure) [80, 81]. e Compressive force enhance GBM cell migration through the Piezo1 activation [10]. In brain metastatic cells, extracellular fluid viscosity activate TRPV4-mediated Ca2 + influx and RhoA-dependent contractility, driving enhanced motility and invasion [31]. The combined effects shown in this figure represent a hypothesized integration of separately validated mechanisms. f Compression arising from tumor growth and ECM deposition can impair vascular perfusion and reduce drug delivery [82]. Concurrently, increased ECM stiffness upregulates the ABCB1 drug efflux transporter, enhancing drug efflux and contributing to chemoresistance [83]. Radiotherapy activates YAP, which increases RAD51 expression and promotes DNA repair to confer radioresistance [84], although the upstream mechanism by which radiotherapy activates YAP was not elucidated in this study. The combined effects shown in this figure represent a hypothesized integration of separately validated mechanisms
